THRSP
Organism: Homo sapiens
Identifier: Q92748
Protein name: Thyroid hormone-inducible hepatic protein

Regulation collected from pathway and interaction resources:
1. NR1I2 (Nuclear receptor subfamily 1 group I member 2) induces transcription of THRSP [ExTRI, TRRUST, DoRothEA confidence D; PMID 19437491, 20185760]
2. SREBF1 (Sterol regulatory element-binding protein 1) induces transcription of THRSP [TFactS, TRRUST, DoRothEA confidence D; PMID 11448969, 22672904]
3. SREBF2 (Sterol regulatory element-binding protein 2) induces transcription of THRSP [TFactS; PMID 12177166]
4. Small molecules without a cited paper, each acts on THRSP: 2733335, 5743 [CancerDrugsDB]
5. Binding partners, no direction known: THRSP [HINT, HPRD, HuRI, IntAct; PMID 9389499, 25416956, 32296183]

Intercellular roles and location: intracellular